Singh2023 - Human rheumatoid arthritis synovial fibroblast signaling model (BioModels MODEL2307190001) (part 1 of 2)

Publication: doi:10.1038/s41540-023-00294-5


Species
- ADAMTS4: levels 0-1
- ADAMTS9_rna: levels 0-1
- AKT2: levels 0-1
- AKT2_phosphorylated: levels 0-1
- AKT2_rna: levels 0-1
- APAF1: levels 0-1; fixed
- ARHGAP35_phosphorylated: levels 0-1
- ARHGDIB: levels 0-1; fixed
- ARHGEF1: levels 0-1; fixed
- ARHGEF2: levels 0-1; fixed
- Apoptosis_phenotype: levels 0-1
- Apoptosome_complex: levels 0-1
- BAD: levels 0-1
- BAK1: levels 0-1
- BAX_Mitochondrion: levels 0-1
- BAX_Mitochondrion_active: levels 0-1
- BAX_rna: levels 0-1
- BCL2L11_Cytoplasm: levels 0-1
- BCL2L11_Cytoplasm_active: levels 0-1
- BCL2L11_rna: levels 0-1
- BCL2L1_Mitochondrion: levels 0-1
- BCL2L1_Mitochondrion_active: levels 0-1
- BCL2L1_rna: levels 0-1
- BCL2_phosphorylated: levels 0-1
- BID: levels 0-1
- BRAF_phosphorylated: levels 0-1
- Bone_Erosion_phenotype: levels 0-1
- CALCINEURIN: levels 0-1
- CALM1: levels 0-1; fixed
- CALM13_phosphorylated: levels 0-1; fixed
- CAMK2A: levels 0-1
- CASP3_phosphorylated: levels 0-1
- CASP8: levels 0-1
- CASP8AP2: levels 0-1; fixed
- CASP9: levels 0-1
- CAV1_rna: levels 0-1
- CD19: levels 0-1; fixed
- CD28: levels 0-1; fixed
- CFLAR_Cytoplasm: levels 0-1
- CFLAR_Cytoplasm_active: levels 0-1
- CFLAR_rna: levels 0-1
- COMMD1: levels 0-1; fixed
- COMP: levels 0-1; fixed
- CREB1_phosphorylated: levels 0-1
- CRKL_phosphorylated: levels 0-1
- CSK: levels 0-1
- CTNNB1: levels 0-1
- CTNNBCK1AAXINGSK3BAPC_complex: levels 0-1; fixed
- CTNND1: levels 0-1; fixed
- CXCL10: levels 0-1
- CXCL11: levels 0-1
- CXCL12: levels 0-1; fixed
- CXCL12CXCR4_complex: levels 0-1
- CXCL16: levels 0-1; fixed
- CXCL16CXCR6_complex: levels 0-1
- CXCL8: levels 0-1
- CXCL9: levels 0-1
- CYCS: levels 0-1
- CellGrowth_Survival_Proliferation_phenotype: levels 0-1
- DAXX: levels 0-1
- DKK1: levels 0-1
- DOCK2: levels 0-1; fixed
- DOCK2CRKL_complex: levels 0-1
- DUSP4: levels 0-1; fixed
- DVL1_phosphorylated: levels 0-1
- DYNLRB1: levels 0-1; fixed
- EGF: levels 0-1; fixed
- EGFEGFR_complex: levels 0-1
- ETS1_phosphorylated: levels 0-1
- FADD: levels 0-1
- FASFASL_complex: levels 0-1
- FASLG: levels 0-1; fixed
- FGF1: levels 0-1; fixed
- FGF1FGFR1_complex: levels 0-1
- FN1ITGAV_complex: levels 0-1
- FN1_Extracellular_Space: levels 0-1; fixed
- FOS: levels 0-1
- FOXO1: levels 0-1
- FOXO3: levels 0-1
- FRIZZLEDLRP156WNT_complex: levels 0-1
- FYN: levels 0-1
- FYNCD3E_complex: levels 0-1
- GAB1: levels 0-1; fixed
- GAB2_phosphorylated: levels 0-1
- GNAI3: levels 0-1
- GNB1: levels 0-1; fixed
- GRB2: levels 0-1
- HCST: levels 0-1; fixed
- HCSTKLRK1_complex: levels 0-1
- HOMODIMER_STAT1: levels 0-1
- H_2_O_2_simple_molecule: levels 0-1; fixed
- ICAM1_Extracellular_Space: levels 0-1; fixed
- ICAMITGB2ITGAL_complex: levels 0-1
- IFNA1B1: levels 0-1
- IFNA1B1IFNAR1R2_complex: levels 0-1
- IFNA1_rna: levels 0-1
- IFNB1_rna: levels 0-1
- IGF1: levels 0-1; fixed
- IGF1IGF1R_complex: levels 0-1
- IKBANFKB1RELA_complex: levels 0-1; fixed
- IKK_complex: levels 0-1
- IL17AIL17RA_complex: levels 0-1
- IL17A_Extracellular_Space: levels 0-1; fixed
- IL17A_Secreted_Molecules: levels 0-1
- IL18: levels 0-1
- IL18IL18R_complex: levels 0-1
- IL18_rna: levels 0-1; fixed
- IL1A: levels 0-1; fixed
- IL1AIL1R1_complex: levels 0-1
- IL1BIL1R1_complex: levels 0-1
- IL1B_Extracellular_Space: levels 0-1; fixed
- IL1B_Secreted_Molecules: levels 0-1
- IL1R1: levels 0-1; fixed
- IL6IL6R_complex: levels 0-1
- IL6IL6ST_complex: levels 0-1
- IL6_Extracellular_Space: levels 0-1; fixed
- IL6_Secreted_Molecules: levels 0-1
- IL6_rna: levels 0-1
- IL7_Secreted_Molecules: levels 0-1
- IL7_rna: levels 0-1; fixed
- ILK: levels 0-1
- IRAK1IRAK4_complex: levels 0-1
- IRAK1_Cytoplasm: levels 0-1; fixed
- IRAK1_Cytoplasm_active: levels 0-1
- IRAK4_Cytoplasm: levels 0-1; fixed
- IRAK4_Cytoplasm_active: levels 0-1
- IRF1: levels 0-1
- IRF3_phosphorylated: levels 0-1
- IRF5_Nucleus: levels 0-1
- IRF5_Secreted_Molecules: levels 0-1
- IRF7: levels 0-1
- IRF7_phosphorylated: levels 0-1
- IRF8_Cytoplasm: levels 0-1; fixed
- IRF8_Nucleus: levels 0-1
- IRF9: levels 0-1; fixed
- ISGF3_complex: levels 0-1
- ITAM: levels 0-1
- ITGALITGB2ICAM23_complex: levels 0-1; fixed
- Inflammation_phenotype: levels 0-1
- JAK1: levels 0-1
- JAK2_phosphorylated: levels 0-1
- JAK3: levels 0-1
- JUN_phosphorylated: levels 0-1
- KLRK1HCSTMICB_complex: levels 0-1
- LBP: levels 0-1; fixed
- LBPCD14_complex: levels 0-1
- LCK: levels 0-1
- LCK_phosphorylated: levels 0-1; fixed
- LCP2: levels 0-1
- LCP2_phosphorylated: levels 0-1
- LEFTY2: levels 0-1; fixed
- LTBP1: levels 0-1
- LY96: levels 0-1; fixed
- LY96TLR24_complex: levels 0-1
- MAP2K1_phosphorylated: levels 0-1
- MAP2K2_phosphorylated: levels 0-1
- MAP2K3_phosphorylated: levels 0-1
- MAP2K4_phosphorylated: levels 0-1
- MAP2K6_phosphorylated: levels 0-1
- MAP2K7_phosphorylated: levels 0-1
- MAP3K14_phosphorylated: levels 0-1
- MAP3K1_phosphorylated: levels 0-1
- MAP3K234: levels 0-1; fixed
- MAP3K5_phosphorylated: levels 0-1
- MAP3K7_phosphorylated: levels 0-1
- MAP3K8_phosphorylated: levels 0-1
- MAP4K1: levels 0-1
- MAP4K4_phosphorylated: levels 0-1; fixed
- MAPK14_phosphorylated: levels 0-1
- MAPK1_empty: levels 0-1
- MAPK1_phosphorylated: levels 0-1
- MAPK3_complex: levels 0-1; fixed
- MAPK3_phosphorylated: levels 0-1
- MAPK7: levels 0-1; fixed
- MAPK8_phosphorylated: levels 0-1
- MAPK9_phosphorylated: levels 0-1
- MAPKAPK2_phosphorylated: levels 0-1
- MCL1: levels 0-1
- MDM2: levels 0-1
- MDM2_phosphorylated: levels 0-1
- MDM2_rna: levels 0-1
- MICB: levels 0-1; fixed
- MIR155_rna: levels 0-1
- MIR192_rna: levels 0-1; fixed
- MIR3385P_rna: levels 0-1; fixed
- MIR346_rna: levels 0-1; fixed
- MIR451A_rna: levels 0-1; fixed
- MIR650_rna: levels 0-1; fixed
- MMP1: levels 0-1
- MMP13: levels 0-1
- MMP1_rna: levels 0-1
- MMP3: levels 0-1
- MMP3_rna: levels 0-1
- MMP9: levels 0-1
- MMP9_rna: levels 0-1
- MTORC1_complex: levels 0-1
- MYD88: levels 0-1
- Matrix_Degradation_phenotype: levels 0-1
- NCFCYBBCYBA_complex: levels 0-1
- NECTIN3PTPRCNECTIN1_complex: levels 0-1; fixed
- NFAT5_phosphorylated: levels 0-1
- NFATC1_Nucleus: levels 0-1
- NFATC1_Secreted_Molecules: levels 0-1
- NFKB1MAP3K8_complex: levels 0-1; fixed
- NFKBN_complex: levels 0-1
- NFKB_complex: levels 0-1
- NLK_phosphorylated: levels 0-1
- NRAS: levels 0-1
- NRF1: levels 0-1; fixed
- OSCAR: levels 0-1; fixed
- Osteoclastogenesis_phenotype: levels 0-1
- PDE3A_phosphorylated: levels 0-1
- PDGFA: levels 0-1; fixed
- PDGFAPDGFRA_complex: levels 0-1
- PI345P_3_simple_molecule: levels 0-1
- PI45P_2_simple_molecule: levels 0-1; fixed
- PIK3R5_phosphorylated: levels 0-1
- PLCG1: levels 0-1
- PLXNB1: levels 0-1; fixed
- PMAIP1_Cytoplasm: levels 0-1
- PMAIP1_Cytoplasm_active: levels 0-1
- PMAIP1_rna: levels 0-1
- PP2A: levels 0-1; fixed
- PPP3CB: levels 0-1
- PRKACG: levels 0-1
- PRKCD: levels 0-1; fixed
- PRKCH: levels 0-1; fixed
- PRRT2: levels 0-1
- PTEN: levels 0-1; fixed
- PTK2B_phosphorylated: levels 0-1
- PTPN11_phosphorylated: levels 0-1
- PTPN6: levels 0-1; fixed
- PTPN6CD72_complex: levels 0-1
- RAB5A: levels 0-1
- RAB5A_rna: levels 0-1
- RAC12: levels 0-1
- RAF1_phosphorylated: levels 0-1
- RANKRANKL_complex: levels 0-1
- RAP1B_phosphorylated: levels 0-1
- RAPGEF1: levels 0-1
- RASGRP3: levels 0-1
- RHOA: levels 0-1
- RIPK1: levels 0-1; fixed
- RIPK1TRAF6_complex: levels 0-1
- RPS6KA1_phosphorylated: levels 0-1
- RPS6KA5: levels 0-1; fixed
- RPS6KB1_phosphorylated: levels 0-1
- SARM1: levels 0-1; fixed
- SFRP5: levels 0-1; fixed
- SH2D1A: levels 0-1; fixed
- SHC2_phosphorylated: levels 0-1
- SHP2GRB2_complex: levels 0-1
- SOCS3: levels 0-1
- SOCS3_rna: levels 0-1
- SOS1: levels 0-1
- SRC_phosphorylated: levels 0-1
- SRF: levels 0-1; fixed
- STAT1STAT2_complex: levels 0-1
- STAT1_phosphorylated_Cytoplasm: levels 0-1
- STAT2: levels 0-1; fixed
- STAT3_phosphorylated_Cytoplasm: levels 0-1
- STAT3_phosphorylated_Nucleus: levels 0-1
- SYK: levels 0-1
- TAB1TAB2TAK1_complex: levels 0-1
- TAB1TAB2TRAF6_complex: levels 0-1
- TAB1TAB2_complex: levels 0-1; fixed
- TBK1IKBKE_complex: levels 0-1
- TCFLEF: levels 0-1
- TGFB1: levels 0-1
- TGFB1TGFBR1_complex: levels 0-1
- TICAM1: levels 0-1
- TICAM1TICAM2_complex: levels 0-1
- TICAM2: levels 0-1
- TIRAP: levels 0-1; fixed
- TIRAPMYD88_complex: levels 0-1
- TLR5: levels 0-1; fixed
- TNFAIP3: levels 0-1
- TNFAIP3_rna: levels 0-1
- TNFRSF10A_rna: levels 0-1
- TNFRSF10B_rna: levels 0-1
- TNFSF11: levels 0-1; fixed
- TNFSF11_rna: levels 0-1
- TNFTNFRSF1AB_complex: levels 0-1
- TNF_Extracellular_Space: levels 0-1; fixed
- TNF_Secreted_Molecules: levels 0-1
- TP53_phosphorylated_Cytoplasm: levels 0-1
- TP53_phosphorylated_Nucleus: levels 0-1
- TP73_phosphorylated: levels 0-1; fixed
- TRADD_phosphorylated: levels 0-1
- TRAF2: levels 0-1
- TRAF2TRAF5_complex: levels 0-1
- TRAF3: levels 0-1
- TRAF3IP2_phosphorylated: levels 0-1
- TRAF6: levels 0-1; fixed
- TRAF6_phosphorylated: levels 0-1
- TXK: levels 0-1; fixed
- TYK2_phosphorylated: levels 0-1
- TYROBP_phosphorylated: levels 0-1
- VAV12: levels 0-1
- VAV12_phosphorylated: levels 0-1
- WNT5A: levels 0-1; fixed
- WNTFRIZZLED_complex: levels 0-1
- YWHAQ: levels 0-1; fixed
- YWHAQ_rna: levels 0-1
- YY1: levels 0-1
- YY1_rna: levels 0-1; fixed
- ZAP70: levels 0-1
- ZAP70_phosphorylated: levels 0-1
- ZC3H12A: levels 0-1
- ZC3H12A_rna: levels 0-1; fixed
- active_cAMP_simple_molecule: levels 0-1
- actived_H_2_O_2_simple_molecule: levels 0-1
- cAMP_simple_molecule: levels 0-1; fixed
- cGAS: levels 0-1
- cGAS_rna: levels 0-1; fixed
- ca2CALM_complex: levels 0-1
- ca2_ion: levels 0-1
- p38MAPK_empty: levels 0-1
- p38MAPK_phosphorylated: levels 0-1
- p38MAPK_rna: levels 0-1
- tBID: levels 0-1

Logical rules
- ADAMTS4: level 1 if NFKBN_complex = 1; otherwise 0
   inputs: NFKBN_complex (activates)
- ADAMTS9_rna: level 1 if MIR3385P_rna = 0 and NFKBN_complex = 1; otherwise 0
   inputs: MIR3385P_rna (inhibits), NFKBN_complex (activates)
- AKT2: level 1 if AKT2_rna = 1; otherwise 0
   inputs: AKT2_rna (activates)
- AKT2_phosphorylated: level 1 if AKT2 = 1 and ILK = 0 and PI345P_3_simple_molecule = 0 and PP2A = 0 and cGAS = 1 or AKT2 = 1 and ILK = 0 and PI345P_3_simple_molecule = 1 and PP2A = 0 or AKT2 = 1 and ILK = 1 and PP2A = 0; otherwise 0
   inputs: AKT2 (activates), ILK (activates), PI345P_3_simple_molecule (activates), PP2A (inhibits), cGAS (activates)
- AKT2_rna: level 1 if MIR650_rna = 0; otherwise 0
   inputs: MIR650_rna (inhibits)
- ARHGAP35_phosphorylated: level 1 if CSK = 1; otherwise 0
   inputs: CSK (activates)
- Apoptosis_phenotype: level 1 if CASP3_phosphorylated = 0 and CASP8 = 0 and CAV1_rna = 0 and TNFRSF10A_rna = 0 and TNFRSF10B_rna = 1 or CASP3_phosphorylated = 0 and CASP8 = 0 and CAV1_rna = 0 and TNFRSF10A_rna = 1 or CASP3_phosphorylated = 0 and CASP8 = 1 and CAV1_rna = 0 or CASP3_phosphorylated = 1 and CAV1_rna = 0; otherwise 0
   inputs: CASP3_phosphorylated (activates), CASP8 (activates), CAV1_rna (inhibits), TNFRSF10A_rna (activates), TNFRSF10B_rna (activates)
- Apoptosome_complex: level 1 if APAF1 = 1 and CASP9 = 1 and CYCS = 1; otherwise 0
   inputs: APAF1 (activates), CASP9 (activates), CYCS (activates)
- BAD: level 1 if AKT2_phosphorylated = 0 and MAPK8_phosphorylated = 1; otherwise 0
   inputs: AKT2_phosphorylated (inhibits), MAPK8_phosphorylated (activates)
- BAK1: level 1 if BCL2L1_Mitochondrion_active = 0 and BCL2_phosphorylated = 0 and MCL1 = 0 and tBID = 1; otherwise 0
   inputs: BCL2L1_Mitochondrion_active (inhibits), BCL2_phosphorylated (inhibits), MCL1 (inhibits), tBID (activates)
- BAX_Mitochondrion: level 1 if BAX_rna = 1; otherwise 0
   inputs: BAX_rna (activates)
- BAX_Mitochondrion_active: level 1 if BAX_Mitochondrion = 1 and BCL2L11_Cytoplasm_active = 0 and BCL2L1_Mitochondrion_active = 0 and BCL2_phosphorylated = 0 and MCL1 = 0 and tBID = 1 or BAX_Mitochondrion = 1 and BCL2L11_Cytoplasm_active = 1 and BCL2L1_Mitochondrion_active = 0 and BCL2_phosphorylated = 0 and MCL1 = 0; otherwise 0
   inputs: BAX_Mitochondrion (activates), BCL2L11_Cytoplasm_active (activates), BCL2L1_Mitochondrion_active (inhibits), BCL2_phosphorylated (inhibits), MCL1 (inhibits), tBID (activates)
- BAX_rna: level 1 if TP53_phosphorylated_Nucleus = 1 and TP73_phosphorylated = 1; otherwise 0
   inputs: TP53_phosphorylated_Nucleus (activates), TP73_phosphorylated (activates)
- BCL2L11_Cytoplasm: level 1 if BCL2L11_rna = 1; otherwise 0
   inputs: BCL2L11_rna (activates)
- BCL2L11_Cytoplasm_active: level 1 if BCL2L11_Cytoplasm = 1 and MCL1 = 0; otherwise 0
   inputs: BCL2L11_Cytoplasm (activates), MCL1 (inhibits)
- BCL2L11_rna: level 1 if FOXO1 = 1 and FOXO3 = 1; otherwise 0
   inputs: FOXO1 (activates), FOXO3 (activates)
- BCL2L1_Mitochondrion: level 1 if BCL2L1_rna = 1; otherwise 0
   inputs: BCL2L1_rna (activates)
- BCL2L1_Mitochondrion_active: level 1 if BAD = 0 and BCL2L11_Cytoplasm_active = 0 and BCL2L1_Mitochondrion = 1 and PMAIP1_Cytoplasm_active = 0; otherwise 0
   inputs: BAD (inhibits), BCL2L11_Cytoplasm_active (inhibits), BCL2L1_Mitochondrion (activates), PMAIP1_Cytoplasm_active (inhibits)
- BCL2L1_rna: level 1 if NFKBN_complex = 1; otherwise 0
   inputs: NFKBN_complex (activates)
- BCL2_phosphorylated: level 1 if BAD = 0 and BCL2L11_Cytoplasm_active = 0 and MAPK1_phosphorylated = 1 and PMAIP1_Cytoplasm_active = 0; otherwise 0
   inputs: BAD (inhibits), BCL2L11_Cytoplasm_active (inhibits), MAPK1_phosphorylated (activates), PMAIP1_Cytoplasm_active (inhibits)
- BID: level 1 if CASP8 = 1; otherwise 0
   inputs: CASP8 (activates)
- BRAF_phosphorylated: level 1 if NRAS = 0 and PRRT2 = 1 or NRAS = 1; otherwise 0
   inputs: NRAS (activates), PRRT2 (activates)
- Bone_Erosion_phenotype: level 1 if Osteoclastogenesis_phenotype = 1; otherwise 0
   inputs: Osteoclastogenesis_phenotype (activates)
- CALCINEURIN: level 1 if CAMK2A = 0 and ca2CALM_complex = 1 or CAMK2A = 1; otherwise 0
   inputs: CAMK2A (activates), ca2CALM_complex (activates)
- CAMK2A: level 1 if ca2_ion = 1; otherwise 0
   inputs: ca2_ion (activates)
- CASP3_phosphorylated: level 1 if Apoptosome_complex = 0 and CASP8 = 1 or Apoptosome_complex = 1; otherwise 0
   inputs: Apoptosome_complex (activates), CASP8 (activates)
- CASP8: level 1 if CFLAR_Cytoplasm_active = 0 and FADD = 1; otherwise 0
   inputs: CFLAR_Cytoplasm_active (inhibits), FADD (activates)
- CASP9: level 1 if BAX_Mitochondrion_active = 1; otherwise 0
   inputs: BAX_Mitochondrion_active (activates)
- CAV1_rna: level 1 if MIR192_rna = 0; otherwise 0
   inputs: MIR192_rna (inhibits)
- CFLAR_Cytoplasm: level 1 if CFLAR_rna = 1; otherwise 0
   inputs: CFLAR_rna (activates)
- CFLAR_Cytoplasm_active: level 1 if CFLAR_Cytoplasm = 1; otherwise 0
   inputs: CFLAR_Cytoplasm (activates)
- CFLAR_rna: level 1 if NFKBN_complex = 1; otherwise 0
   inputs: NFKBN_complex (activates)
- CREB1_phosphorylated: level 1 if MAPKAPK2_phosphorylated = 0 and RPS6KA1_phosphorylated = 0 and RPS6KA5 = 1 or MAPKAPK2_phosphorylated = 0 and RPS6KA1_phosphorylated = 1 or MAPKAPK2_phosphorylated = 1; otherwise 0
   inputs: MAPKAPK2_phosphorylated (activates), RPS6KA1_phosphorylated (activates), RPS6KA5 (activates)
- CRKL_phosphorylated: level 1 if EGFEGFR_complex = 0 and GAB1 = 1 or EGFEGFR_complex = 1; otherwise 0
   inputs: EGFEGFR_complex (activates), GAB1 (activates)
- CSK: level 1 if FN1ITGAV_complex = 0 and ICAMITGB2ITGAL_complex = 1 or FN1ITGAV_complex = 1; otherwise 0
   inputs: FN1ITGAV_complex (activates), ICAMITGB2ITGAL_complex (activates)
- CTNNB1: level 1 if CTNNBCK1AAXINGSK3BAPC_complex = 1 and DVL1_phosphorylated = 1; otherwise 0
   inputs: CTNNBCK1AAXINGSK3BAPC_complex (activates), DVL1_phosphorylated (activates)
- CXCL10: level 1 if HOMODIMER_STAT1 = 1 and IRF3_phosphorylated = 1; otherwise 0
   inputs: HOMODIMER_STAT1 (activates), IRF3_phosphorylated (activates)
- CXCL11: level 1 if HOMODIMER_STAT1 = 1 and IRF3_phosphorylated = 1; otherwise 0
   inputs: HOMODIMER_STAT1 (activates), IRF3_phosphorylated (activates)
- CXCL12CXCR4_complex: level 1 if CXCL12 = 1; otherwise 0
   inputs: CXCL12 (activates)
- CXCL16CXCR6_complex: level 1 if CXCL16 = 1; otherwise 0
   inputs: CXCL16 (activates)
- CXCL8: level 1 if IRF5_Nucleus = 1 and MIR346_rna = 0 and NFAT5_phosphorylated = 1 and NFKBN_complex = 1; otherwise 0
   inputs: IRF5_Nucleus (activates), MIR346_rna (inhibits), NFAT5_phosphorylated (activates), NFKBN_complex (activates)
- CXCL9: level 1 if HOMODIMER_STAT1 = 1 and IRF3_phosphorylated = 1; otherwise 0
   inputs: HOMODIMER_STAT1 (activates), IRF3_phosphorylated (activates)
- CYCS: level 1 if BAK1 = 0 and BAX_Mitochondrion_active = 0 and PMAIP1_Cytoplasm_active = 1 or BAK1 = 0 and BAX_Mitochondrion_active = 1 or BAK1 = 1; otherwise 0
   inputs: BAK1 (activates), BAX_Mitochondrion_active (activates), PMAIP1_Cytoplasm_active (activates)
- CellGrowth_Survival_Proliferation_phenotype: level 1 if ADAMTS9_rna = 0 and BCL2_phosphorylated = 0 and CREB1_phosphorylated = 0 and NFKBN_complex = 0 and RPS6KB1_phosphorylated = 0 and TNF_Secreted_Molecules = 0 and YWHAQ_rna = 0 and p38MAPK_phosphorylated = 1 or ADAMTS9_rna = 0 and BCL2_phosphorylated = 0 and CREB1_phosphorylated = 0 and NFKBN_complex = 0 and RPS6KB1_phosphorylated = 0 and TNF_Secreted_Molecules = 0 and YWHAQ_rna = 1 or ADAMTS9_rna = 0 and BCL2_phosphorylated = 0 and CREB1_phosphorylated = 0 and NFKBN_complex = 0 and RPS6KB1_phosphorylated = 0 and TNF_Secreted_Molecules = 1 or ADAMTS9_rna = 0 and BCL2_phosphorylated = 0 and CREB1_phosphorylated = 0 and NFKBN_complex = 0 and RPS6KB1_phosphorylated = 1 or ADAMTS9_rna = 0 and BCL2_phosphorylated = 0 and CREB1_phosphorylated = 0 and NFKBN_complex = 1 or ADAMTS9_rna = 0 and BCL2_phosphorylated = 0 and CREB1_phosphorylated = 1 or ADAMTS9_rna = 0 and BCL2_phosphorylated = 1 or ADAMTS9_rna = 1; otherwise 0
   inputs: ADAMTS9_rna (activates), BCL2_phosphorylated (activates), CREB1_phosphorylated (activates), NFKBN_complex (activates), RPS6KB1_phosphorylated (activates), TNF_Secreted_Molecules (activates), YWHAQ_rna (activates), p38MAPK_phosphorylated (activates)
- DAXX: level 1 if TGFB1TGFBR1_complex = 1; otherwise 0
   inputs: TGFB1TGFBR1_complex (activates)
- DKK1: level 1 if CTNNB1 = 1 and TCFLEF = 1; otherwise 0
   inputs: CTNNB1 (activates), TCFLEF (activates)
- DOCK2CRKL_complex: level 1 if CRKL_phosphorylated = 1 and DOCK2 = 1; otherwise 0
   inputs: CRKL_phosphorylated (activates), DOCK2 (activates)
- DVL1_phosphorylated: level 1 if FRIZZLEDLRP156WNT_complex = 0 and WNTFRIZZLED_complex = 1 or FRIZZLEDLRP156WNT_complex = 1; otherwise 0
   inputs: FRIZZLEDLRP156WNT_complex (activates), WNTFRIZZLED_complex (activates)
- EGFEGFR_complex: level 1 if EGF = 1; otherwise 0
   inputs: EGF (activates)
- ETS1_phosphorylated: level 1 if MAPK1_phosphorylated = 1; otherwise 0
   inputs: MAPK1_phosphorylated (activates)
- FADD: level 1 if CASP8AP2 = 0 and FASFASL_complex = 0 and TIRAPMYD88_complex = 0 and TRAF2TRAF5_complex = 1 or CASP8AP2 = 0 and FASFASL_complex = 0 and TIRAPMYD88_complex = 1 or CASP8AP2 = 0 and FASFASL_complex = 1 or CASP8AP2 = 1; otherwise 0
   inputs: CASP8AP2 (activates), FASFASL_complex (activates), TIRAPMYD88_complex (activates), TRAF2TRAF5_complex (activates)
- FASFASL_complex: level 1 if FASLG = 1; otherwise 0
   inputs: FASLG (activates)
- FGF1FGFR1_complex: level 1 if FGF1 = 1; otherwise 0
   inputs: FGF1 (activates)
- FN1ITGAV_complex: level 1 if FN1_Extracellular_Space = 1; otherwise 0
   inputs: FN1_Extracellular_Space (activates)
- FOS: level 1 if MAPK1_phosphorylated = 0 and MAPK3_phosphorylated = 0 and MAPK8_phosphorylated = 0 and MAPK9_phosphorylated = 0 and SRF = 1 or MAPK1_phosphorylated = 0 and MAPK3_phosphorylated = 0 and MAPK8_phosphorylated = 0 and MAPK9_phosphorylated = 1 or MAPK1_phosphorylated = 0 and MAPK3_phosphorylated = 0 and MAPK8_phosphorylated = 1 or MAPK1_phosphorylated = 0 and MAPK3_phosphorylated = 1 or MAPK1_phosphorylated = 1; otherwise 0
   inputs: MAPK1_phosphorylated (activates), MAPK3_phosphorylated (activates), MAPK8_phosphorylated (activates), MAPK9_phosphorylated (activates), SRF (activates)
- FOXO1: level 1 if AKT2_phosphorylated = 0; otherwise 0
   inputs: AKT2_phosphorylated (inhibits)
- FOXO3: level 1 if AKT2_phosphorylated = 0; otherwise 0
   inputs: AKT2_phosphorylated (inhibits)
- FRIZZLEDLRP156WNT_complex: level 1 if DKK1 = 0 and SFRP5 = 0; otherwise 0
   inputs: DKK1 (inhibits), SFRP5 (inhibits)
- FYN: level 1 if FYNCD3E_complex = 1 and NECTIN3PTPRCNECTIN1_complex = 1; otherwise 0
   inputs: FYNCD3E_complex (activates), NECTIN3PTPRCNECTIN1_complex (activates)
- FYNCD3E_complex: level 1 if FYN = 1 and SH2D1A = 1; otherwise 0
   inputs: FYN (activates), SH2D1A (activates)
- GAB2_phosphorylated: level 1 if FYNCD3E_complex = 0 and GRB2 = 1 or FYNCD3E_complex = 1; otherwise 0
   inputs: FYNCD3E_complex (activates), GRB2 (activates)
- GNAI3: level 1 if CXCL12CXCR4_complex = 0 and CXCL16CXCR6_complex = 1 or CXCL12CXCR4_complex = 1; otherwise 0
   inputs: CXCL12CXCR4_complex (activates), CXCL16CXCR6_complex (activates)
- GRB2: level 1 if CD28 = 0 and EGFEGFR_complex = 0 and FGF1FGFR1_complex = 0 and FYNCD3E_complex = 0 and IGF1IGF1R_complex = 0 and KLRK1HCSTMICB_complex = 0 and SHC2_phosphorylated = 1 or CD28 = 0 and EGFEGFR_complex = 0 and FGF1FGFR1_complex = 0 and FYNCD3E_complex = 0 and IGF1IGF1R_complex = 0 and KLRK1HCSTMICB_complex = 1 or CD28 = 0 and EGFEGFR_complex = 0 and FGF1FGFR1_complex = 0 and FYNCD3E_complex = 0 and IGF1IGF1R_complex = 1 or CD28 = 0 and EGFEGFR_complex = 0 and FGF1FGFR1_complex = 0 and FYNCD3E_complex = 1 or CD28 = 0 and EGFEGFR_complex = 0 and FGF1FGFR1_complex = 1 or CD28 = 0 and EGFEGFR_complex = 1 or CD28 = 1; otherwise 0
   inputs: CD28 (activates), EGFEGFR_complex (activates), FGF1FGFR1_complex (activates), FYNCD3E_complex (activates), IGF1IGF1R_complex (activates), KLRK1HCSTMICB_complex (activates), SHC2_phosphorylated (activates)
- HCSTKLRK1_complex: level 1 if HCST = 1; otherwise 0
   inputs: HCST (activates)
- HOMODIMER_STAT1: level 1 if STAT1_phosphorylated_Cytoplasm = 1; otherwise 0
   inputs: STAT1_phosphorylated_Cytoplasm (activates)
- ICAMITGB2ITGAL_complex: level 1 if ICAM1_Extracellular_Space = 1 and ITGALITGB2ICAM23_complex = 1; otherwise 0
   inputs: ICAM1_Extracellular_Space (activates), ITGALITGB2ICAM23_complex (activates)
- IFNA1B1: level 1 if IFNB1_rna = 1; otherwise 0
   inputs: IFNB1_rna (activates)
- IFNA1B1IFNAR1R2_complex: level 1 if IFNA1B1 = 1; otherwise 0
   inputs: IFNA1B1 (activates)
- IFNA1_rna: level 1 if IRF7_phosphorylated = 1; otherwise 0
   inputs: IRF7_phosphorylated (activates)
- IFNB1_rna: level 1 if IRF7_phosphorylated = 1 and NRF1 = 0; otherwise 0
   inputs: IRF7_phosphorylated (activates), NRF1 (inhibits)
- IGF1IGF1R_complex: level 1 if IGF1 = 1; otherwise 0
   inputs: IGF1 (activates)
- IKK_complex: level 1 if AKT2_phosphorylated = 0 and MAP3K14_phosphorylated = 0 and MAP3K7_phosphorylated = 0 and MAP4K4_phosphorylated = 0 and PRRT2 = 0 and TAB1TAB2TAK1_complex = 1 or AKT2_phosphorylated = 0 and MAP3K14_phosphorylated = 0 and MAP3K7_phosphorylated = 0 and MAP4K4_phosphorylated = 0 and PRRT2 = 1 or AKT2_phosphorylated = 0 and MAP3K14_phosphorylated = 0 and MAP3K7_phosphorylated = 0 and MAP4K4_phosphorylated = 1 or AKT2_phosphorylated = 0 and MAP3K14_phosphorylated = 0 and MAP3K7_phosphorylated = 1 or AKT2_phosphorylated = 0 and MAP3K14_phosphorylated = 1 or AKT2_phosphorylated = 1; otherwise 0
   inputs: AKT2_phosphorylated (activates), MAP3K14_phosphorylated (activates), MAP3K7_phosphorylated (activates), MAP4K4_phosphorylated (activates), PRRT2 (activates), TAB1TAB2TAK1_complex (activates)
- IL17AIL17RA_complex: level 1 if IL17A_Extracellular_Space = 1; otherwise 0
   inputs: IL17A_Extracellular_Space (activates)
- IL17A_Secreted_Molecules: level 1 if STAT3_phosphorylated_Nucleus = 1; otherwise 0
   inputs: STAT3_phosphorylated_Nucleus (activates)
- IL18: level 1 if IL18_rna = 1; otherwise 0
   inputs: IL18_rna (activates)
- IL18IL18R_complex: level 1 if IL18 = 1; otherwise 0
   inputs: IL18 (activates)
- IL1AIL1R1_complex: level 1 if IL1A = 1 and IL1R1 = 1; otherwise 0
   inputs: IL1A (activates), IL1R1 (activates)
- IL1BIL1R1_complex: level 1 if IL1B_Extracellular_Space = 1 and IL1R1 = 1; otherwise 0
   inputs: IL1B_Extracellular_Space (activates), IL1R1 (activates)
- IL1B_Secreted_Molecules: level 1 if JUN_phosphorylated = 1 and NFKBN_complex = 1; otherwise 0
   inputs: JUN_phosphorylated (activates), NFKBN_complex (activates)
- IL6IL6R_complex: level 1 if IL6_Extracellular_Space = 1; otherwise 0
   inputs: IL6_Extracellular_Space (activates)
- IL6IL6ST_complex: level 1 if IL6_Extracellular_Space = 1; otherwise 0
   inputs: IL6_Extracellular_Space (activates)
- IL6_Secreted_Molecules: level 1 if IL6_rna = 1; otherwise 0
   inputs: IL6_rna (activates)
- IL6_rna: level 1 if FOS = 1 and JUN_phosphorylated = 1 and MIR451A_rna = 0 and NFKBN_complex = 1 and YY1 = 1; otherwise 0
   inputs: FOS (activates), JUN_phosphorylated (activates), MIR451A_rna (inhibits), NFKBN_complex (activates), YY1 (activates)
- IL7_Secreted_Molecules: level 1 if IL7_rna = 1; otherwise 0
   inputs: IL7_rna (activates)
- ILK: level 1 if PI345P_3_simple_molecule = 1; otherwise 0
   inputs: PI345P_3_simple_molecule (activates)
- IRAK1IRAK4_complex: level 1 if IRAK1_Cytoplasm = 1 and IRAK4_Cytoplasm = 1 and TIRAPMYD88_complex = 1; otherwise 0
   inputs: IRAK1_Cytoplasm (activates), IRAK4_Cytoplasm (activates), TIRAPMYD88_complex (activates)
- IRAK1_Cytoplasm_active: level 1 if IRAK1_Cytoplasm = 1 and MYD88 = 1; otherwise 0
   inputs: IRAK1_Cytoplasm (activates), MYD88 (activates)
- IRAK4_Cytoplasm_active: level 1 if IRAK4_Cytoplasm = 1 and MYD88 = 1; otherwise 0
   inputs: IRAK4_Cytoplasm (activates), MYD88 (activates)
- IRF1: level 1 if HOMODIMER_STAT1 = 1; otherwise 0
   inputs: HOMODIMER_STAT1 (activates)
- IRF3_phosphorylated: level 1 if TBK1IKBKE_complex = 1; otherwise 0
   inputs: TBK1IKBKE_complex (activates)
- IRF5_Nucleus: level 1 if TRAF6_phosphorylated = 1; otherwise 0
   inputs: TRAF6_phosphorylated (activates)
- IRF5_Secreted_Molecules: level 1 if ISGF3_complex = 1; otherwise 0
   inputs: ISGF3_complex (activates)
- IRF7: level 1 if ISGF3_complex = 1; otherwise 0
   inputs: ISGF3_complex (activates)
- IRF7_phosphorylated: level 1 if TBK1IKBKE_complex = 1; otherwise 0
   inputs: TBK1IKBKE_complex (activates)
- IRF8_Nucleus: level 1 if IRF8_Cytoplasm = 1; otherwise 0
   inputs: IRF8_Cytoplasm (activates)
- ISGF3_complex: level 1 if IRF9 = 1 and STAT1STAT2_complex = 1; otherwise 0
   inputs: IRF9 (activates), STAT1STAT2_complex (activates)
- ITAM: level 1 if OSCAR = 1; otherwise 0
   inputs: OSCAR (activates)
- Inflammation_phenotype: level 1 if CXCL10 = 0 and CXCL11 = 0 and CXCL8 = 0 and CXCL9 = 0 and IFNA1_rna = 0 and IFNB1_rna = 0 and IL17A_Secreted_Molecules = 0 and IL1B_Secreted_Molecules = 0 and IL6_Secreted_Molecules = 0 and IRF1 = 0 and IRF5_Secreted_Molecules = 0 and IRF7 = 0 and NFKBN_complex = 0 and TNF_Secreted_Molecules = 1 or CXCL10 = 0 and CXCL11 = 0 and CXCL8 = 0 and CXCL9 = 0 and IFNA1_rna = 0 and IFNB1_rna = 0 and IL17A_Secreted_Molecules = 0 and IL1B_Secreted_Molecules = 0 and IL6_Secreted_Molecules = 0 and IRF1 = 0 and IRF5_Secreted_Molecules = 0 and IRF7 = 0 and NFKBN_complex = 1 or CXCL10 = 0 and CXCL11 = 0 and CXCL8 = 0 and CXCL9 = 0 and IFNA1_rna = 0 and IFNB1_rna = 0 and IL17A_Secreted_Molecules = 0 and IL1B_Secreted_Molecules = 0 and IL6_Secreted_Molecules = 0 and IRF1 = 0 and IRF5_Secreted_Molecules = 0 and IRF7 = 1 or CXCL10 = 0 and CXCL11 = 0 and CXCL8 = 0 and CXCL9 = 0 and IFNA1_rna = 0 and IFNB1_rna = 0 and IL17A_Secreted_Molecules = 0 and IL1B_Secreted_Molecules = 0 and IL6_Secreted_Molecules = 0 and IRF1 = 0 and IRF5_Secreted_Molecules = 1 or CXCL10 = 0 and CXCL11 = 0 and CXCL8 = 0 and CXCL9 = 0 and IFNA1_rna = 0 and IFNB1_rna = 0 and IL17A_Secreted_Molecules = 0 and IL1B_Secreted_Molecules = 0 and IL6_Secreted_Molecules = 0 and IRF1 = 1 or CXCL10 = 0 and CXCL11 = 0 and CXCL8 = 0 and CXCL9 = 0 and IFNA1_rna = 0 and IFNB1_rna = 0 and IL17A_Secreted_Molecules = 0 and IL1B_Secreted_Molecules = 0 and IL6_Secreted_Molecules = 1 or CXCL10 = 0 and CXCL11 = 0 and CXCL8 = 0 and CXCL9 = 0 and IFNA1_rna = 0 and IFNB1_rna = 0 and IL17A_Secreted_Molecules = 0 and IL1B_Secreted_Molecules = 1 or CXCL10 = 0 and CXCL11 = 0 and CXCL8 = 0 and CXCL9 = 0 and IFNA1_rna = 0 and IFNB1_rna = 0 and IL17A_Secreted_Molecules = 1 or CXCL10 = 0 and CXCL11 = 0 and CXCL8 = 0 and CXCL9 = 0 and IFNA1_rna = 0 and IFNB1_rna = 1 or CXCL10 = 0 and CXCL11 = 0 and CXCL8 = 0 and CXCL9 = 0 and IFNA1_rna = 1 or CXCL10 = 0 and CXCL11 = 0 and CXCL8 = 0 and CXCL9 = 1 or CXCL10 = 0 and CXCL11 = 0 and CXCL8 = 1 or CXCL10 = 0 and CXCL11 = 1 or CXCL10 = 1; otherwise 0
   inputs: CXCL10 (activates), CXCL11 (activates), CXCL8 (activates), CXCL9 (activates), IFNA1_rna (activates), IFNB1_rna (activates), IL17A_Secreted_Molecules (activates), IL1B_Secreted_Molecules (activates), IL6_Secreted_Molecules (activates), IRF1 (activates), IRF5_Secreted_Molecules (activates), IRF7 (activates), NFKBN_complex (activates), TNF_Secreted_Molecules (activates)
- JAK1: level 1 if IFNA1B1IFNAR1R2_complex = 0 and IL6IL6R_complex = 0 and IL6IL6ST_complex = 1 and PTPN6 = 0 and SOCS3 = 0 or IFNA1B1IFNAR1R2_complex = 0 and IL6IL6R_complex = 1 and PTPN6 = 0 and SOCS3 = 0 or IFNA1B1IFNAR1R2_complex = 1 and PTPN6 = 0 and SOCS3 = 0; otherwise 0
   inputs: IFNA1B1IFNAR1R2_complex (activates), IL6IL6R_complex (activates), IL6IL6ST_complex (activates), PTPN6 (inhibits), SOCS3 (inhibits)
- JAK2_phosphorylated: level 1 if IL6IL6R_complex = 0 and IL6IL6ST_complex = 1 and PTPN11_phosphorylated = 0 or IL6IL6R_complex = 1 and PTPN11_phosphorylated = 0; otherwise 0
   inputs: IL6IL6R_complex (activates), IL6IL6ST_complex (activates), PTPN11_phosphorylated (inhibits)
- JAK3: level 1 if CXCL12CXCR4_complex = 0 and CXCL16CXCR6_complex = 1 and NECTIN3PTPRCNECTIN1_complex = 0 or CXCL12CXCR4_complex = 1 and NECTIN3PTPRCNECTIN1_complex = 0; otherwise 0
   inputs: CXCL12CXCR4_complex (activates), CXCL16CXCR6_complex (activates), NECTIN3PTPRCNECTIN1_complex (inhibits)